OptFlux repository model iCyh755: Transport, extracellular
Organism: an organism that the file does not name
2 reactions and 3 genes.
The model file names no subsystems; reactions are grouped by the subsystem or pathway that their identifiers have in BiGG, VMH, KEGG or MetaCyc, so a group may be only a fragment of its pathway.

1. ammonium transport via diffusion
   NH3 [periplasm] ⇌ NH3 [cytosol]
   Genes: Cyan8802_1259 or Cyan8802_3728

2. nitrite transport via proton symport
   H+ [periplasm] + Nitrite [periplasm] ⇌ H+ [cytosol] + Nitrite [cytosol]
   Genes: Cyan8802_3642

Genes: Cyan8802_1259, Cyan8802_3728, Cyan8802_3642